LARP4B-DT (Homo sapiens): relations recorded in Comparative Toxicogenomics Database

LARP4B-DT is affected by gold molecular entity [PMID 34973136].